L-kynurenine degradation in Bacillus mycoides (strain KBAB4) (Bacillus weihenstephanensis)

Class: Amino-acid degradation

Sub-pathway: L-alanine and anthranilate from L-kynurenine
Step 1 of 1: Kynureninase, gene kynU (BcerKBAB4_2559), UniProt A9VHP9, EC 3.7.1.3
  L-kynurenine + H2O = anthranilate + L-alanine + H(+) [RHEA:16813]
  3-hydroxy-L-kynurenine + H2O = 3-hydroxyanthranilate + L-alanine + H(+) [RHEA:25143]
  Cofactors: pyridoxal 5'-phosphate
  Function: Catalyzes the cleavage of L-kynurenine (L-Kyn) and L-3-hydroxykynurenine (L-3OHKyn) into anthranilic acid (AA) and 3-hydroxyanthranilic acid (3-OHAA), respectively.
  Evidence for the pathway: by sequence model
